Type: protein
Organism: Homo sapiens

Curated causal relations that act on it:
- IL13 (Interleukin-13) up-regulates the activity of [this protein] by binding.
  Evidence (PMID 19880493; Homo sapiens): IL-4 and IL-13 have overlapping but distinct effects on MFs, dependent on a common IL-4R, with profound changes in the expression of a range of cellular proteins and functions broadly implicated in the regulation of inflammation and repair.
- IL13 (Interleukin-13) up-regulates [this protein] by binding.
  Evidence (PMID 12704343; Homo sapiens): Both il-4 and il-13 use the IL-4R Chain as a component of their receptors.
- IL4 (Interleukin-4) up-regulates the activity of [this protein] by binding.
  Evidence (PMID 18852293; Homo sapiens, macrophage): IL-4 signals through the type I (IL-4Ralpha/common gamma-chain [gammac]) and the type II (IL-4Ralpha/-13Ralpha1) IL-4 receptors, whereas IL-13 utilizes only the type II receptor.
- IL4 (Interleukin-4) up-regulates [this protein] by binding.
  Evidence (PMID 10219247; in vitro): Nterleukin-4 (il-4) is a principal regulatory cytokine during an immune response and a crucial determinant for allergy and asthma. Il-4 binds with high affinity and specificity to the ectodomain of the il-4 receptor alpha chain (il4-bp).
  Evidence (PMID 12704343; Homo sapiens): IL-4R Is a 140-kd protein that binds il-4 with high affinity

Regulated entity: IL4R
Identifier: P24394
Protein name: Interleukin-4 receptor subunit alpha